# crossover junction endonuclease EME1
KEGG ortholog K10882
Symbol: EME1, MMS4
EC: 3.1.22.-

## Pathways
- Homologous recombination (map03440)
- Fanconi anemia pathway (map03460)

## Genes in model organisms
- Homo sapiens (human): EME1
- Mus musculus (house mouse): Eme1
- Drosophila melanogaster (fruit fly): mms4
- Saccharomyces cerevisiae (budding yeast): MMS4
- Arabidopsis thaliana (thale cress): EME1A, EME1B
- Rattus norvegicus (rat): Eme1
- Schizosaccharomyces pombe (fission yeast): eme1
- Oryza sativa japonica (Japanese rice): EME1
